Fuz (MGI:MGI:1917550)
GO-CAM causal activity model. Organism: Mus musculus.

Annotated activities:
- Fuz acts causally upstream of or within neural tube closure (occurs in embryo) [mutant phenotype: PMID 19877275]
- Fuz acts causally upstream of or within cardiac septum development [mutant phenotype: PMID 25807483]
- Fuz acts causally upstream of or within tongue morphogenesis [mutant phenotype: PMID 27158779]
- Fuz acts causally upstream of or within spinal cord development (occurs in embryo) [mutant phenotype: PMID 19877275]
- Fuz acts causally upstream of or within regulation of smoothened signaling pathway (occurs in forelimb bud) [mutant phenotype: PMID 19877275]
- Fuz acts causally upstream of or within embryonic digit morphogenesis [mutant phenotype: PMID 27158779]
- Fuz acts causally upstream of or within anterior/posterior pattern specification (occurs in forelimb bud) [mutant phenotype: PMID 19877275]
- Fuz acts causally upstream of or within cilium assembly (occurs in embryo) [mutant phenotype: PMID 19877275]
- Fuz acts causally upstream of or within spinal cord dorsal/ventral patterning [mutant phenotype: PMID 21761479]
- Fuz acts causally upstream of or within embryonic digit morphogenesis (occurs in forelimb) [mutant phenotype: PMID 19877275]
- Fuz acts causally upstream of or within positive regulation of protein processing (occurs in forelimb bud; input PR:000037267; output PR:000037268) [mutant phenotype: PMID 19877275]
- Fuz acts causally upstream of or within aorta development [mutant phenotype: PMID 25807483]
- Fuz acts causally upstream of or within embryonic neurocranium morphogenesis (occurs in vault of skull) [mutant phenotype: PMID 27395007]
- Fuz acts causally upstream of or within larynx morphogenesis (occurs in larynx) [genetic interaction: PMID 28177282]
- Fuz acts causally upstream of or within coronary vasculature development [mutant phenotype: PMID 25807483]
- Fuz acts causally upstream of or within roof of mouth development [mutant phenotype: PMID 27158779]
- Fuz has protein binding; input Cplane1 [physical interaction: PMID 27158779]